Drug screen reveals recurrent vulnerabilities in RTK‐RAS/MAPK signaling
Unlocking RAS: Finding the Right Combination Is the Key. Bjoern Papke, et al. United European Gastroenterol J. 2025 Nov;13(9). PMC12605971, F1

Drug screen reveals recurrent vulnerabilities in RTK‐RAS/MAPK signaling. Schematic overview of the RTK–RAS/MAPK signaling pathway, indicating key nodes identified in the drug screen (red). Figure created with BioRender.com

Possible Homo sapiens genes, matched automatically to the figure's text: EGFR, ERBB2, IGF1R, GRB2, SOS1, HRAS, NRAS, KRAS, MYC
